RHEA:67792: ribonucleotidyl-uridine-RNA = a 5'-end dephospho-uridine-RNA + a 3'-end 2',3'-cyclophospho-ribonucleotide-RNA

Left side:
- ribonucleotidyl-uridine-RNA: GENERIC:17354; reactive part ribonucleotide-uridine residue (CHEBI:173117)
Right side:
- a 5'-end dephospho-uridine-RNA: GENERIC:17356; reactive part 5'-dephospho-uridine residue (CHEBI:173224)
- a 3'-end 2',3'-cyclophospho-ribonucleotide-RNA: GENERIC:10464; reactive part a 3'-terminal ribonucleotide 2',3'-cyclic phosphate residue (CHEBI:83064)
Reaction SMILES (left to right): *O[C@H]1[C@@H](O)[C@H](N2C=CC(=O)NC2=O)O[C@@H]1COP(=O)([O-])O[C@H]1[C@@H](O)[C@H](*)O[C@@H]1COP(*)(=O)[O-]>>*O[C@H]1[C@@H](O)[C@H](N2C=CC(=O)NC2=O)O[C@@H]1CO.*[C@@H]1O[C@H](COP(*)(=O)[O-])[C@H]2OP(=O)([O-])O[C@H]21
Status: approved, chemically balanced.
Specific form of: a ribonucleotidyl-ribonucleotide-RNA = a 3'-end 2',3'-cyclophospho-ribonucleotide-RNA + a 5'-end dephospho-ribonucleoside-RNA (RHEA:67796)
General form of 2 reaction(s):
- a guanylyl-uridine-RNA = a 3'-end 2',3'-cyclophospho-GMP-RNA + a 5'-end dephospho-uridine-RNA (RHEA:81323)
- an adenylyl-uridine-RNA = a 3'-end 2',3'-cyclophospho-AMP-RNA + a 5'-end dephospho-uridine-RNA (RHEA:81383)

Enzymes curated in Swiss-Prot (9 proteins, 6 organisms):
- Homo sapiens (Human): ENDOU, Uridylate-specific endoribonuclease (P21128; physiological direction left-to-right; experimental; PMID:18936097)
- Bos taurus (Bovine): ENDOU, Uridylate-specific endoribonuclease (A6QLQ8; physiological direction left-to-right; by similarity)
- Danio rerio (Zebrafish) (Brachydanio rerio): endoua, Uridylate-specific endoribonuclease A (A1L237; physiological direction left-to-right; by similarity); endouc, Uridylate-specific endoribonuclease C (Q1LUM3; physiological direction left-to-right; by similarity); endoub, Uridylate-specific endoribonuclease B (Q503V9; physiological direction left-to-right; by similarity)
- Mus musculus (Mouse): Endou, Uridylate-specific endoribonuclease (Q3V188; physiological direction left-to-right; by similarity)
- Paralichthys olivaceus (Bastard halibut) (Hippoglossus olivaceus): endou, Uridylate-specific endoribonuclease (Q9PTU6; physiological direction left-to-right; by similarity)
- Xenopus laevis (African clawed frog): endou-c, Uridylate-specific endoribonuclease C (A8E624; physiological direction left-to-right; by similarity); endou-d, Uridylate-specific endoribonuclease D (A8E627; physiological direction left-to-right; by similarity)

Literature: PMID:18936097
